MRPL37 (mitochondrial ribosomal protein L37)
Signalling relations curated in SPIKE. Organism: Homo sapiens.

Upstream: MYC activates (+) MRPL37 by transcription regulation. MYC putative target genes [Zeller 2006, PMID 17093053]